Pathway: protein lipoylation via exogenous pathway
Organism: Escherichia coli O7:K1 (strain IAI39 / ExPEC)

Class: Protein modification

Sub-pathway: protein N(6)-(lipoyl)lysine from lipoate
Step 1 of 2: Lipoate-protein ligase A, gene lplA (ECIAI39_4918), UniProt B7NW66, EC 6.3.1.20
  L-lysyl-[lipoyl-carrier protein] + (R)-lipoate + ATP = N(6)-[(R)-lipoyl]-L-lysyl-[lipoyl-carrier protein] + AMP + diphosphate + H(+) [RHEA:49288]
  Location: Cytoplasm
  Evidence for the pathway: by sequence model
Step 2 of 2: Lipoate-protein ligase A, gene lplA (ECIAI39_4918), UniProt B7NW66, EC 6.3.1.20
  L-lysyl-[lipoyl-carrier protein] + (R)-lipoate + ATP = N(6)-[(R)-lipoyl]-L-lysyl-[lipoyl-carrier protein] + AMP + diphosphate + H(+) [RHEA:49288]
  Location: Cytoplasm
  Evidence for the pathway: by sequence model
